Artegraft (USAN)
KEGG drug D02990

## Efficacy
* Prosthetic aid (arterial)

## Cross-references
* PubChem: 17397146
